# TAF1C (TATA-box binding protein associated factor, RNA polymerase I subunit C)

Organism: Homo sapiens
Source: PhosphoSitePlus regulatory sites

Modified sites with a known effect (1):
- T852 phosphorylation: ATRSQQHtPVLSSSQ | process: cell cycle regulation; transcription, inhibited | PMID 26023773

Protein type: Transcription initiation complex
UniProt: Q15572
